ETR-Quinols (cpd27011) in ModelSEED biochemistry

formula C6H2O2R4, charge 0; SMILES *c1c(*)c(O)c(*)c(*)c1O

Synonyms: an electron-transfer quinol

MetaCyc ETR-Quinols

Formed in:
- H2O + D-Alanine + ETR-Quinones <=> NH3 + Pyruvate + ETR-Quinols (rxn19385, EC 1.4.5.-)
- S-Dihydroorotate + ETR-Quinones <=> Orotate + ETR-Quinols (rxn19489, EC 1.3.5.2)
- D-Lactate + ETR-Quinones <=> Pyruvate + ETR-Quinols (rxn19575, EC 1.1.-.-)
- H+ + H2S + ETR-Quinones <=> S + ETR-Quinols (rxn20673, EC 1.8.5.4)
- H2O + D-Amino-Acids + ETR-Quinones <=> NH3 + 2-Oxo-carboxylates + ETR-Quinols (rxn21474, EC 1.4.5.1)
- Formate + H+ + ETR-Quinones <=> CO2 + ETR-Quinols (rxn21537, EC 1.1.5.6, 1.17.5.3)
- 9,9'-Di-cis-zeta-carotene + ETR-Quinones <=> 7,9,9'-tricis-Neurosporene + ETR-Quinols (rxn21668)
- 7,9,9'-tricis-Neurosporene + ETR-Quinones <=> 7,9,7',9'-Tetra-cis-lycopene + ETR-Quinols (rxn21697)
- 9,9'-Di-cis-zeta-carotene + 2 ETR-Quinones <=> 7,9,7',9'-Tetra-cis-lycopene + 2 ETR-Quinols (rxn22652, EC 1.3.5.6)
- NADPH + H+ + ETR-Quinones <=> NADP + ETR-Quinols (rxn26027, EC 1.6.5.10)
- 2 H+ + 2 e- + ETR-Quinones <=> ETR-Quinols (rxn26195)
- Glycerol-3-phosphate + ETR-Quinones <=> Glycerone-phosphate + ETR-Quinols (rxn26196, EC 1.1.5.3)
- Glycolate + ETR-Quinones <=> Glyoxalate + ETR-Quinols (rxn40571, EC 1.1.99.14)
- H2S + 2 ETR-Quinones + DsrC-L-Cysteine <=> 2 ETR-Quinols + DsrC-trisulfides (rxn40961, EC 1.8.5.M1)
- H2O + 2 ETR-Quinones + (-)-DCA-C <=> H+ + 2 ETR-Quinols + (-)-DCA-CC (rxn41012, EC 1.1.5.h)
- L-Proline + ETR-Quinones <=> H+ + 1-Pyrroline-5-carboxylate + ETR-Quinols (rxn41295)
- GSH + H+ + H2S + ETR-Quinones <=> S-Sulfanylglutathione + ETR-Quinols (rxn41556, EC 1.8.5.8)
- Succinate + ETR-Quinones <=> Fumarate + ETR-Quinols (rxn41717)
- H+ + Sulfite + H2S + ETR-Quinones <=> H2S2O3 + ETR-Quinols (rxn41811, EC 1.8.5.5)
- ETR-Quinones + (+)-DCA-C <=> ETR-Quinols + (+)-DCA-CL (rxn42419)
- ETR-Quinones + (-)-DCA-C <=> ETR-Quinols + (-)-DCA-CL (rxn42777)
- D-Glucose [outside] + 2 H+ [inside] + ETR-Quinones [inside] <=> 2 H+ [outside] + Gluconolactone [outside] + ETR-Quinols [inside] (rxn42829, EC 1.1.5.9)
- H2O + Aldehydes + ETR-Quinones <=> Carboxylates + ETR-Quinols (rxn42876, EC 1.2.5.2)
- NADH + H+ + ETR-Quinones <=> NAD + ETR-Quinols (rxn43132, EC 1.6.5.11)
- H2O + ETR-Quinones + Protein-L-methionine <=> ETR-Quinols + Protein-L-methionine-S-S-oxides (rxn43483)
- beta-Zeacarotene + ETR-Quinones <=> gamma-Carotene + ETR-Quinols (rxn43629, EC 1.3.5.6)
- Choline + ETR-Quinones <=> Betaine aldehyde + ETR-Quinols (rxn44464)
- H2O + 2 ETR-Quinones + (+)-DCA-C <=> H+ + 2 ETR-Quinols + (+)-DCA-CC (rxn44706, EC 1.1.5.i)
- H2O + ETR-Quinones + Protein-L-methionine <=> ETR-Quinols + Protein-L-methionine-R-S-oxides (rxn44756)
- (S)-4-Hydroxymandelate + ETR-Quinones <=> 4-Hydroxybenzoylformate + ETR-Quinols (rxn44763)
- Betaine aldehyde hydrate + ETR-Quinones <=> H+ + BET + ETR-Quinols (rxn44824)
- ETR-Quinones + (-)-dehydrodiconiferyl acid aldehyde gem-diol <=> H+ + ETR-Quinols + (-)-DCA-CC (rxn45406)
- n-Butanol + ETR-Quinones <=> Butanal + ETR-Quinols (rxn45444, EC 1.1.5.11)
- 2-Hydroxybutyrate + ETR-Quinones <=> 2-Oxobutyrate + ETR-Quinols (rxn45716)
- ETR-Quinones + (+)-dehydrodiconiferyl acid gem-diol <=> H+ + ETR-Quinols + (+)-DCA-CC (rxn46629)
- trans-4-Hydroxy-L-proline + ETR-Quinones <=> H+ + 3-Hydroxy-L-1-pyrroline-5-carboxylate + ETR-Quinols (rxn46807, EC 1.5.5.3)
- H2O + CO + ETR-Quinones <=> CO2 + H+ + ETR-Quinols (rxn47055, EC 1.2.5.3)
- Neurosporene + ETR-Quinones <=> Lycopene + ETR-Quinols (rxn47303)
- H+ + ETR-Quinones + NADH-P-OR-NOP <=> ETR-Quinols + NAD-P-OR-NOP (rxn47364)
- L-Lactate + ETR-Quinones <=> Pyruvate + ETR-Quinols (rxn47983)
- (R)-2-Hydroxyacid + ETR-Quinones <=> H+ + 2-Oxo acid + ETR-Quinols (rxn48157, EC 1.1.5.10)
- L-Malate + ETR-Quinones <=> Oxaloacetate + ETR-Quinols (rxn48263)
- ETR-Quinones + a [reduced DsbB protein] <=> ETR-Quinols + an [oxidized DsbB protein] (rxn57345)
- H2 + ETR-Quinones <=> ETR-Quinols (rxn57499)
- (S)-2-Hydroxyglutarate + ETR-Quinones <=> 2-Oxoglutarate + ETR-Quinols (rxn57719)
- ETR-Quinones + a [reduced DsbA protein] <=> ETR-Quinols + an [oxidized DsbA protein] (rxn58272)
- ETR-Quinones + a [disulfide-bond carrier protein] with reduced L-cysteine residues <=> ETR-Quinols + a [disulfide-bond carrier protein] carrying a disulfide bond (rxn58337)
- Choline [inside] + ETR-Quinones [outside] <=> Betaine aldehyde [inside] + ETR-Quinols [outside] (rxn58381)
- S-Dihydroorotate [inside] + ETR-Quinones [outside] <=> Orotate [inside] + ETR-Quinols [outside] (rxn58413)
- H2O [outside] + ETR-Quinones [inside] + Protein-L-methionine [outside] <=> ETR-Quinols [inside] + Protein-L-methionine-R-S-oxides [outside] (rxn58461)
- H2O [inside] + D-Alanine [inside] + ETR-Quinones [outside] <=> NH3 [inside] + Pyruvate [inside] + ETR-Quinols [outside] (rxn58535)
- Betaine aldehyde hydrate [inside] + ETR-Quinones [outside] <=> H+ [inside] + BET [inside] + ETR-Quinols [outside] (rxn58537)
- Glycerol-3-phosphate [inside] + ETR-Quinones [outside] <=> Glycerone-phosphate [inside] + ETR-Quinols [outside] (rxn58546)
- D-Lactate [inside] + ETR-Quinones [outside] <=> Pyruvate [inside] + ETR-Quinols [outside] (rxn58561)
- Succinate [inside] + ETR-Quinones [outside] <=> Fumarate [inside] + ETR-Quinols [outside] (rxn58573)
- NADPH [inside] + H+ [inside] + ETR-Quinones [outside] <=> NADP [inside] + ETR-Quinols [outside] (rxn58576)
- 2-Hydroxybutyrate [inside] + ETR-Quinones [outside] <=> 2-Oxobutyrate [inside] + ETR-Quinols [outside] (rxn58578)
- H+ [inside] + ETR-Quinones [outside] + NADH-P-OR-NOP [inside] <=> ETR-Quinols [outside] + NAD-P-OR-NOP [inside] (rxn58611)
- L-Proline [inside] + ETR-Quinones [outside] <=> H+ [inside] + 1-Pyrroline-5-carboxylate [inside] + ETR-Quinols [outside] (rxn58625)
- ProtoporphyrinogenIX [inside] + 3 ETR-Quinones [outside] <=> Protoporphyrin [inside] + 3 ETR-Quinols [outside] (rxn58665)
- L-Lactate [inside] + ETR-Quinones [outside] <=> Pyruvate [inside] + ETR-Quinols [outside] (rxn58669)
- L-Malate [inside] + ETR-Quinones [outside] <=> Oxaloacetate [inside] + ETR-Quinols [outside] (rxn58723)
- H2O [outside] + ETR-Quinones [inside] + Protein-L-methionine [outside] <=> ETR-Quinols [inside] + Protein-L-methionine-S-S-oxides [outside] (rxn58729)
- trans-4-Hydroxy-L-proline [inside] + ETR-Quinones [outside] <=> H+ [inside] + 3-Hydroxy-L-1-pyrroline-5-carboxylate [inside] + ETR-Quinols [outside] (rxn58741)
- Glycolate [inside] + ETR-Quinones [outside] <=> Glyoxalate [inside] + ETR-Quinols [outside] (rxn58753)
- H2O [inside] + D-Amino-Acids [inside] + ETR-Quinones [outside] <=> NH3 [inside] + 2-Oxo-carboxylates [inside] + ETR-Quinols [outside] (rxn58781)
- NADH [inside] + H+ [inside] + ETR-Quinones [outside] <=> NAD [inside] + ETR-Quinols [outside] (rxn58788)
- H2S + ETR-Quinones <=> ETR-Quinols + Polysulfides (rxn59007)
- 2 H+ [inside] + 2 e- [outside] + ETR-Quinones [outside] <=> ETR-Quinols [outside] (rxn59203)
- 2 H+ [outside] + 2 e- [inside] + ETR-Quinones [inside] <=> ETR-Quinols [inside] (rxn59241)
- FADH2 + ETR-Quinones <=> FAD + ETR-Quinols (rxn59521)
Consumed in:
- H+ + Nitrate + ETR-Quinols <=> H2O + Nitrite + ETR-Quinones (rxn21509, EC 1.7.5.1)
- ETR-Quinols + 2 Oxidized-ferredoxins <=> 2 H+ + ETR-Quinones + 2 Reduced-ferredoxins (rxn41077)
- O2 [inside] + 5 H+ [inside] + 2 ETR-Quinols [inside] <=> 2 H2O [inside] + 5 H+ [outside] + 2 ETR-Quinones [inside] (rxn42964, EC 7.1.1.c)
- O2 + Methane + ETR-Quinols <=> H2O + Methanol + ETR-Quinones (rxn46170)
- 2 Cytochromes-C-Oxidized [outside] + ETR-Quinols [inside] <=> 2 H+ [inside] + 2 Cytochromes-C-Reduced [outside] + ETR-Quinones [inside] (rxn47873)
- ETR-Quinols + Oxidized-Factor-F420 <=> ETR-Quinones + Reduced-Factor-F420 (rxn48254, EC 1.1.98.4)
- ETR-Quinols + CoxE-[CoxF-Cu2+] <=> ETR-Quinones + CoxE-[CoxF-Cu+] (rxn57522)
- 2 NAD + ETR-Quinols + 2 Reduced-flavodoxins <=> 2 NADH + 2 H+ + ETR-Quinones + 2 Flavodoxins-Semiquinones (rxn57613)
- ETR-Quinols + a CcmE-[c-type cytochrome--CcmH disulfide] complex + a CcmG protein with reduced cysteine residues <=> Cytochromes-c + Semiquinones + a c-type cytochrome biogenesis protein CcmE + a CcmH-CcmG disulfide (rxn58258)
- O2 [inside] + 4 H+ [inside] + 2 ETR-Quinols [inside] <=> 2 H2O [inside] + 4 H+ [outside] + 2 ETR-Quinones [inside] (rxn58802)
- 3 H+ [inside] + Nitrate [inside] + ETR-Quinols [inside] <=> H2O [inside] + 2 H+ [outside] + Nitrite [inside] + ETR-Quinones [inside] (rxn58849)
- O2 + ETR-Quinols + butane <=> H2O + ETR-Quinones + (2R)-2-butanol (rxn59487)
- ATP + S + ETR-Quinols + cytidylyl molybdenum cofactor (trioxo) <=> ADP + Phosphate + H+ + ETR-Quinones + cytidylyl molybdenum cofactor (sulfo-dioxo) (rxn59558)
- O2 + n-pentane + ETR-Quinols <=> H2O + ETR-Quinones + (2R)-2-pentanol (rxn60250)